EC 1.4.3.26: pre-mycofactocin synthase (BRENDA)
Reaction: 3-amino-5-[(4-hydroxyphenyl)methyl]-4,4-dimethylpyrrolidin-2-one + O2 + H2O = 5-[(4-hydroxyphenyl)methyl]-4,4-dimethylpyrrolidine-2,3-dione + NH3 + H2O2
Class: Oxidoreductases > Acting on the CH-NH2 group of donors > With oxygen as acceptor
Synonyms: IldD1, mftD, msmeg 1424, mul_0774
MetaCyc pathways: mycofactocin biosynthesis

Protein:
- Mycobacterium marinum [Krishnamoorthy 2019]
- mftD (A0PM50); Mycobacterium ulcerans, Mycobacterium ulcerans Agy99 [Ayikpoe 2019]
- mftD (A0QSB9); Mycolicibacterium smegmatis, Mycolicibacterium smegmatis ATCC 700084 [Ayikpoe 2019, Krishnamoorthy 2019]
- mftD (P9WND7); Mycobacterium tuberculosis, Mycobacterium tuberculosis H37Rv [Krishnamoorthy 2019]

Natural substrates and products:
- MftD catalyzes the oxidative deamination of 3-amino-5-[(4-hydroxyphenyl)methyl]-4,4-dimethyl-2-pyrrolidinone, forming an 2-oxo moiety on the resulting premycofactocin molecule. The enzyme uses oxygen as an electron source to oxidize a C-N bond, followed by spontaneous exchange with water to form an 2-oxo moiety; Mycobacterium ulcerans, Mycolicibacterium smegmatis, Mycobacterium ulcerans Agy99, Mycolicibacterium smegmatis ATCC 700084 [Ayikpoe 2019]
- 3-amino-5-[(4-hydroxyphenyl)methyl]-4,4-dimethylpyrrolidin-2-one + O2 + H2O -> 5-[(4-hydroxyphenyl)methyl]-4,4-dimethylpyrrolidine-2,3-dione + NH3 + H2O2; Mycobacterium ulcerans, Mycolicibacterium smegmatis, Mycobacterium ulcerans Agy99, Mycolicibacterium smegmatis ATCC 700084 [Ayikpoe 2019]
- 3-amino-5-[(4-hydroxyphenyl)methyl]-4,4-dimethylpyrrolidin-2-one + O2 -> 5-[(4-hydroxyphenyl)methyl]-3-imino-4,4-dimethylpyrrolidin-2-one + H2O2; Mycobacterium ulcerans, Mycolicibacterium smegmatis, Mycobacterium ulcerans Agy99, Mycolicibacterium smegmatis ATCC 700084 [Ayikpoe 2019]
- 5-[(4-hydroxyphenyl)methyl]-3-imino-4,4-dimethylpyrrolidin-2-one + H2O -> 5-[(4-hydroxyphenyl)methyl]-4,4-dimethylpyrrolidine-2,3-dione + NH3; Mycobacterium ulcerans, Mycolicibacterium smegmatis, Mycobacterium ulcerans Agy99, Mycolicibacterium smegmatis ATCC 700084 [Ayikpoe 2019]

Substrates and products:
- MftD catalyzes the oxidative deamination of 3-amino-5-[(4-hydroxyphenyl)methyl]-4,4-dimethyl-2-pyrrolidinone , forming an 2-oxo moiety on the resulting premycofactocin molecule; Mycolicibacterium smegmatis, Mycolicibacterium smegmatis ATCC 700084 [Ayikpoe 2019]
- MftD catalyzes the oxidative deamination of 3-amino-5-[(4-hydroxyphenyl)methyl]-4,4-dimethyl-2-pyrrolidinone, forming an 2-oxo moiety on the resulting premycofactocin molecule; Mycobacterium ulcerans, Mycobacterium ulcerans Agy99 [Ayikpoe 2019]

Cofactors:
- FMN; Mycobacterium ulcerans, Mycolicibacterium smegmatis [Ayikpoe 2019]

Function:
- physiological function (disruption of any of the genes of the Mft cluster results in impaired growth of Mycobacterium marinum in cholesterol:EtOH. Functionality of Mft is strictly required for growth of free-living mycobacteria in ethanol and other primary alcohols); Mycobacterium marinum [Krishnamoorthy 2019]
- physiological function (disruption of any of the genes of the Mft cluster results in impaired growth of Mycobacterium tuberculosis in cholesterol:EtOH. Functionality of Mft is strictly required for growth of free-living mycobacteria in ethanol and other primary alcohols); Mycobacterium tuberculosis [Krishnamoorthy 2019]
- physiological function (disruption of any of the genes of the Mft cluster results in impaired growth of Mycolicibacterium smegmatis in cholesterol:EtOH. Functionality of Mft is strictly required for growth of free-living mycobacteria in ethanol and other primary alcohols); Mycolicibacterium smegmatis [Krishnamoorthy 2019]
- physiological function (premycofactocin is a biologically active redox cofactor that oxidizes NADH bound by Mycobycterium smegmatis carveol dehydrogenase and can be used by carveol dehydrogenase in the oxidation of carveol); Mycolicibacterium smegmatis [Ayikpoe 2019]

Cloning:
- expression in Escherichia coli; Mycobacterium ulcerans, Mycolicibacterium smegmatis [Ayikpoe 2019]

Names used:
- IldD1; Mycobacterium ulcerans [Ayikpoe 2019]
- mftD; Mycobacterium ulcerans, Mycolicibacterium smegmatis [Ayikpoe 2019]
- msmeg 1424; Mycolicibacterium smegmatis [Ayikpoe 2019]
- mul_0774; Mycobacterium ulcerans [Ayikpoe 2019]

References:
[Ayikpoe 2019] Ayikpoe, R.; Latham, J. MftD catalyzes the formation of a biologically active redox center in the biosynthesis of the ribosomally synthesized and post-translationally modified redox cofactor mycofactocin (2019), J. Am. Chem. Soc., 141, 13582-13591 .
[Krishnamoorthy 2019] Krishnamoorthy, G.; Kaiser, P.; Lozza, L.; Hahnke, K.; Mollenkopf, H.; Kaufmann, S. Mycofactocin is associated with ethanol metabolism in mycobacteria (2019), mBio, 10, e00190 .